Relations of Homo sapiens ANKRD13B in Comparative Toxicogenomics Database, through Pathway Commons
This database curates links between chemicals and genes. Its gene-to-gene pairs are inferred by rule, often only because both genes are linked to the same chemical, so the cited papers may not show a direct effect.

ANKRD13B has its expression controlled by INS [PMID 28628672].
ANKRD13B has its state changed by CXCL8 [PMID 25435355, 28238931]; HSPA1A [PMID 25435355, 31730894].
ANKRD13B is affected by 17beta-estradiol [PMID 31614463]; 3-isobutyl-1-methyl-7H-xanthine [PMID 28628672]; 4,4'-sulfonyldiphenol [PMID 28628672]; CGP 52608 [PMID 28238834]; N(alpha)-methyl-L-tryptophan [PMID 31054353]; acrylamide [PMID 32763439]; aflatoxin B1 [PMID 22100608]; all-trans-retinoic acid [PMID 33167477]; aristolochic acid A [PMID 33212167]; atrazine [PMID 22378314]; benzo[a]pyrene [PMID 25435355, 27901495, 30157460, 32234424]; bisphenol A [PMID 31601247]; cisplatin [PMID 27392435, 27594783]; dexamethasone [PMID 28628672]; dicrotophos [PMID 28302478]; doxorubicin [PMID 29803840]; fulvestrant [PMID 31601247]; indometacin [PMID 28628672]; sunitinib [PMID 31533062]; triclosan [PMID 30510588]; valproic acid [PMID 23527032, 25979313, 29154799].
ANKRD13B is in a complex with RORA.